MNXR111337: R07744

Reaction: rotenone (MNXM1140728) = calycosin (MNXM1815)
Not balanced or not checked.

The same reaction in each source database:
- KEGG R07744: Calycosin <=> Rotenone
- ModelSEED rxn07558 (R07744): Calycosin = Rotenone
